Bcat2 (MGI:MGI:1276534)
GO-CAM causal activity model. Organism: Mus musculus.

Annotated activities:
- Bcat2 has branched-chain-amino-acid:2-oxoglutarate transaminase activity [PMID 14755340]
- Bcat2 acts causally upstream of or within branched-chain amino acid metabolic process [PMID 20237068]
- Bcat2 acts causally upstream of or within branched-chain amino acid catabolic process [PMID 14755340]
- Bcat2 acts causally upstream of or within obsolete valine metabolic process [PMID 17767905]
- Bcat2 acts causally upstream of or within obsolete isoleucine metabolic process [PMID 14755340]
- Bcat2 acts causally upstream of or within L-leucine metabolic process [PMID 14755340]
- Bcat2 acts causally upstream of or within cellular response to leukemia inhibitory factor [PMID 20439489]
- Bcat2 acts causally upstream of or within regulation of hormone levels [PMID 17767905]
- Bcat2 acts causally upstream of or within L-isoleucine catabolic process [PMID 17767905]
Other statements:
- Bcat2 (located in mitochondrion (part of brain)) [PMID 14651853]
- Bcat2 (located in mitochondrion (part of heart)) [PMID 14651853]
- Bcat2 (located in mitochondrion (part of liver)) [PMID 14651853]
- Bcat2 (located in mitochondrion (part of metanephros)) [PMID 14651853]
- Bcat2 (located in mitochondrion) [PMID 18614015]